# C6a-C7x:O6a+*-*+O7x:C1b+O6a-C1x+O6a; O1a-O7x:*-C7x:C1z-C1z
KEGG reaction class RC01589 (atom-type changes at the reaction centre, the different atoms and the matched atoms)

[Substrate-product pairs]
* Testolate / Testololactone

[Reactions]
* Testololactone + H2O <=> Testolate (R03641)
